ModelSEED biochemistry: EC 1.7.3

25 reactions.

3-Indoleacetaldoxime => Indoleacetaldehyde
  R08606, rxn15763; EC 1.7.3.-; KEGG R08606; not balanced as written (MI:H:-1/N:-1)
NADPH + H+ + Nitroglycerin => NADP + Nitrite + 1,2,3-propanetriol 1,3-dinitrate
  R201-RXN.c, rxn20678; EC 1.7.3.-; MetaCyc R201-RXN
NADPH + H+ + 1,2,3-propanetriol 1,3-dinitrate => NADP + Nitrite + 1-mononitroglycerin
  R202-RXN.c, rxn20679; EC 1.7.3.-; MetaCyc R202-RXN
NADPH + H+ + Nitroglycerin => NADP + Nitrite + 1,2,3-propanetriol 1,2-dinitrate
  R203-RXN.c, rxn20680; EC 1.7.3.-; MetaCyc R203-RXN
NADPH + 3 H+ + 2 1,2,3-propanetriol 1,2-dinitrate => NADP + 2 Nitrite + 2-mononitroglycerol + 1-mononitroglycerin
  R204-RXN.c, rxn20681; EC 1.7.3.-; MetaCyc R204-RXN; not balanced as written (CI:-2)
H2O2 + Acetaldehyde + Nitrite <=> H2O + O2 + Nitroethane
  Nitroethane:oxygen oxidoreductase, rxn00573; EC 1.7.3.1; KEGG R00799; MetaCyc NITROETHANE-OXIDASE-RXN; Rhea 50772, 50773, 50774, 50775; also called Nitroethane oxidase; Nitroethane reductase
H2O + O2 + Nitroalkanes <=> H2O2 + H+ + Nitrite + Aldehydes-Or-Ketones
  nitroethane oxidase, rxn21341; EC 1.7.3.1; MetaCyc RXN-11045; also called NAO; nitroalkane oxidase; nitroalkane:oxygen oxidoreductase; nitroethane:oxygen oxidoreductase; not balanced as written (CPDFORMERROR)
O2 + H+ + Acetylindoxyl => H2O + N-Acetylisatin
  acetylindoxyl oxidase, rxn02732; EC 1.7.3.2; KEGG R03873; MetaCyc ACETYLINDOXYL-OXIDASE-RXN; Rhea 16941, 16942, 16943, 16944; also called N-Acetylindoxyl:oxygen oxidoreductase; N-acetylindoxyl:oxygen oxidoreductase
O2 + H+ + Acetylindoxyl => H2O + N-Acetylisatin
  N-Acetylindoxyl:oxygen oxidoreductase, rxn06513; EC 1.7.3.2; KEGG R03873; MetaCyc ACETYLINDOXYL-OXIDASE-RXN; Rhea 16941, 16942, 16943, 16944; also called acetylindoxyl oxidase; obsolete duplicate of rxn02732
H2O + O2 + Urate => H2O2 + 5-Hydroxyisourate
  Urate:oxygen oxidoreductase, rxn01523; EC 1.7.3.3; KEGG R02106; MetaCyc URATE-OXIDASE-RXN; Rhea 21368, 21369, 21370, 21371; also called factor-independent urate hydroxylase; urate oxidase; uric acid oxidase; uricase
O2 + 2 H+ + 1,3,7-Trimethyluric acid => CO2 + 3,6,8-Trimethylallantoin
  rxn07771, rxn07771; EC 1.7.3.3; not balanced as written (CI:-2)
2 H2O + O2 + Urate => CO2 + H2O2 + Allantoin
  RXN-7610.c, rxn09370; EC 1.7.3.3; BiGG URIC; Rhea 30651, 30652, 30653, 30654; also called uricase
2 H2O + O2 + 1,3,7-Trimethyluric acid => CO2 + H2O2 + 3,6,8-Trimethylallantoin
  R07981, rxn15710; EC 1.7.3.3; KEGG R07981
H2O + O2 + Urate => H2O2 + 5-Hydroxyisourate
  factor-independent urate hydroxylase, rxn27425; EC 1.7.3.3; KEGG R02106; MetaCyc URATE-OXIDASE-RXN; Rhea 21368, 21369, 21370, 21371; also called Urate:oxygen oxidoreductase; urate oxidase; urate:oxygen oxidoreductase; uric acid oxidase; obsolete duplicate of rxn01523, rxn27426, rxn31100, rxn35447
H2O + O2 + Urate => H2O2 + 5-Hydroxyisourate
  factor-independent urate hydroxylase, rxn27426; EC 1.7.3.3; KEGG R02106; MetaCyc URATE-OXIDASE-RXN; Rhea 21368, 21369, 21370, 21371; also called Urate:oxygen oxidoreductase; urate oxidase; urate:oxygen oxidoreductase; uric acid oxidase; obsolete duplicate of rxn01523, rxn27425, rxn31100, rxn35447
O2 + Urate => CO2 + H2O2 + Allantoin
  RXN-7610.x, rxn28343; EC 1.7.3.3; not balanced as written (MI:H:4/O:2)
O2 + Urate => CO2 + H2O2 + Allantoin
  RXN-7610, rxn30909; EC 1.7.3.3; not balanced as written (MI:H:4/O:2); obsolete duplicate of rxn28343
H2O + O2 + Urate => H2O2 + 5-Hydroxyisourate
  URATE-OXIDASE-RXN, rxn31100; EC 1.7.3.3; KEGG R02106; MetaCyc URATE-OXIDASE-RXN; Rhea 21368, 21369, 21370, 21371; also called Urate:oxygen oxidoreductase; factor-independent urate hydroxylase; urate oxidase; urate:oxygen oxidoreductase; obsolete duplicate of rxn01523, rxn27425, rxn27426, rxn35447
H2O + O2 + Urate => H2O2 + 5-Hydroxyisourate
  urate oxidase, rxn35447; EC 1.7.3.3; KEGG R02106; MetaCyc URATE-OXIDASE-RXN; Rhea 21368, 21369, 21370, 21371; also called Urate:oxygen oxidoreductase; factor-independent urate hydroxylase; urate:oxygen oxidoreductase; uric acid oxidase; obsolete duplicate of rxn01523, rxn27425, rxn27426, rxn31100
H2O2 => H2O + O2 + Urate
  unnamed reaction, rxn46850; EC 1.7.3.3; MetaCyc URATE-OXIDASE-RXN; not balanced as written (MI:C:-5/H:-4/N:-4/O:-4)
O2 + Hydroxylamine => H2O + Nitrite
  Hydroxylamine:oxygen oxidoreductase, rxn00570; EC 1.7.3.4, 1.7.3.6; KEGG R00793; MetaCyc HAONITRO-RXN, RXN-13595; Rhea 19969, 19970, 19971, 19972; also called HAO (ambiguous; cf. EC 1.7.99.8, hydroxylamine oxidoreductase); hydroxylamine oxidase; hydroxylamine oxidoreductase (ambiguous
H2O + Hydroxylamine + 2 Q <=> Nitrite + 2 QH2
  hydroxylamine:ubiquinone oxidoreductase, rxn14202; EC 1.7.3.4; KEGG R08757; also called hydroxylamine oxidase
O2 + Hydroxylamine => H2O + Nitrite
  HAO (ambiguous, rxn19884; EC 1.7.3.4, 1.7.3.6; KEGG R00793; MetaCyc HAONITRO-RXN, RXN-13595; Rhea 19969, 19970, 19971, 19972; also called Hydroxylamine:oxygen oxidoreductase; cf. EC 1.7.99.8, hydroxylamine oxidoreductase); hydroxylamine oxidase; hydroxylamine oxidoreductase (ambiguous; obsolete duplicate of rxn00570
H2O2 + Nitrite + 3-Oxopropanoate <=> H2O + O2 + 3-aci-Nitropropanoate
  3-aci-Nitropropanoate:oxygen oxidoreductase, rxn01175; EC 1.7.3.5; KEGG R01609; MetaCyc 3-ACI-NITROPROPANOATE-OXIDASE-RXN; also called 3-aci-nitropropanoate oxidase; propionate-3-nitronate oxidase
O2 + H+ + Cytochrome c3+ + Hydroxylamine <=> H2O + Nitrite + Cytochrome c2+
  hydroxylamine:oxygen oxidoreductase, rxn40089; EC 1.7.3.6; KEGG R10230; not balanced as written (CI:-1)